Reaction: glycolaldehyde (MNXM734590) + dihydroxyacetone phosphate (MNXM77) = D-Xylulose 1-phosphate (MNXM738646)
Not balanced or not checked.
Compounds:
- glycolaldehyde (MNXM734590; chebi:17071), C2H4O2, charge 0, SMILES O=CCO
- dihydroxyacetone phosphate (MNXM77; chebi:57642), C3H5O6P, charge -2, SMILES O=C(CO)COP(=O)([O-])[O-]
- D-Xylulose 1-phosphate (MNXM738646; biggM:xu1p__D)

The same reaction in each source database:
- BiGG: Dihydroxyacetone phosphate + Glycolaldehyde = D-Xylulose 1-phosphate

Names: D-Fructose 1-phosphate D-glyceraldehyde-3-phosphate-lyase; rhamnulose-1-phosphate aldolase
EC numbers: 4.1.2.19 (rhamnulose-1-phosphate aldolase)
Source identifiers: BiGG FBA4
MetaNetX MNXR153522
